MNXR105716: Y+LAT2 Utilized transport

Reaction: L-threonine (MNXM142) [side 1] + Na(+) (MNXM27) [side 2] + L-tyrosine (MNXM76) [side 2] = L-threonine (MNXM142) [side 2] + Na(+) (MNXM27) [side 1] + L-tyrosine (MNXM76) [side 1]
Mass and charge balanced. Transport between compartments.
Compounds:
- L-threonine (MNXM142; chebi:57926), C4H9NO3, charge 0, SMILES C[C@@H](O)[C@H]([NH3+])C(=O)[O-]
- Na(+) (MNXM27; chebi:29101), Na, charge 1, SMILES [Na+]
- L-tyrosine (MNXM76; chebi:58315), C9H11NO3, charge 0, SMILES [NH3+][C@@H](CC1=CC=C(O)C=C1)C(=O)[O-]

The same reaction in each source database:
- BiGG r1789 (Y+LAT2 Utilized transport): Sodium [cytosol] + L-Tyrosine [cytosol] + L-Threonine [extracellular] = L-Threonine [cytosol] + Sodium [extracellular] + L-Tyrosine [extracellular]
- VMH r1789: Sodium [extracellular] + L-threonine [cytosol] + L-tyrosine [extracellular] => Sodium [cytosol] + L-threonine [extracellular] + L-tyrosine [cytosol]
